Fusarium trichothecene biosynthetic pathway
Fungal Cytochrome P450s and the P450 Complement (CYPome) of Fusarium graminearum. Jiyoung Shin, et al. Toxins (Basel). 2018 Mar;10(3):112. PMC5869400, Figure 4

Fusarium trichothecene biosynthetic pathway. CYP enzymes, Tri1, Tri4, Tri11, Tri13, are involved in trichothecene biosynthesis. This scheme has been derived from [] with slight modifications, Copyright 2007, Japan Society for Bioscience, Biotechnology, and Agrochemistry.
